Curated chemical-gene interactions, Comparative Toxicogenomics Database
Organism: Rattus norvegicus

Effects on cell and tissue processes:
- the compound results in decreased positive regulation of mitochondrial electron transport, NADH to ubiquinone, in Brain, Mitochondria (PMID 27510327)

Compound: 3,3'-diethyloxacarbocyanine (MeSH C081554)
